Ksr1 complex (Ksr1, Mek, 14-3-3, Mapk), EGF stimulated
Mus musculus, CORUM

The amount of 14-3-3 bound to WT KSR1 did not change in response to EGF treatment, consistent with previous findings that the interaction with both Ser-297 and Ser-392 must be disrupted to reduce 14-3-3 dimer binding to KSR1.Even though MAPK was not observed in KSR1 immunoprecipitates from untreated cells, low levels of MAPK were detected in S392A and S297A/S392A mutant samples. The constitutive interaction between KSR1 and MEK is not affected by mutation of the serine sites. Since the authors did not specify Mek, we used isoform Mek1..

Functions: protein phosphorylation; MAPK cascade; plasma membrane; regulation of Ras protein signal transduction
Cell line: Cos cells
Purification: anti tag coimmunoprecipitation
Reference: PMID 11741534

Subunits (4):
- Ksr1 (kinase suppressor of ras 1): Kinase suppressor of Ras 1
- Mapk1 (mitogen-activated protein kinase 1): Mitogen-activated protein kinase 1
- Map2k1 (mitogen-activated protein kinase kinase 1): Dual specificity mitogen-activated protein kinase kinase 1
- Ywhaz (tyrosine 3-monooxygenase/tryptophan 5-monooxygenase activation protein, zeta polypeptide): 14-3-3 protein zeta/delta
